(2Z,6Z)-farnesyl diphosphate = (E)-beta-farnesene + diphosphate
Rhea reaction RHEA:68544

Left side:
- (2Z,6Z)-farnesyl diphosphate [2-cis,6-cis-farnesyl diphosphate(3−)]: CHEBI:60374; formula C15H25O7P2, charge -3; SMILES CC(C)=CCC/C(C)=C\CC/C(C)=C\COP(=O)([O-])OP(=O)([O-])[O-]
Right side:
- (E)-beta-farnesene [trans-β-farnesene]: CHEBI:10418; formula C15H24, charge 0; SMILES C=CC(=C)CC/C=C(\C)CCC=C(C)C
- diphosphate [diphosphate(3−)]: CHEBI:33019; formula HO7P2, charge -3; SMILES O=P([O-])([O-])OP(=O)([O-])O
Reaction SMILES (left to right): CC(C)=CCC/C(C)=C\CC/C(C)=C\COP(=O)([O-])OP(=O)([O-])[O-]>>C=CC(=C)CC/C=C(\C)CCC=C(C)C.O=P([O-])([O-])OP(=O)([O-])O
Status: approved, chemically balanced.

Enzymes curated in Swiss-Prot (1 proteins, 1 organisms):
- Solanum habrochaites (Wild tomato) (Lycopersicon hirsutum): TPS14b, Sesquiterpene synthase 14b (G8H5N1; physiological direction left-to-right; experimental; PMID:21818683)

Literature: PMID:21818683
